Curated chemical-gene interactions, Comparative Toxicogenomics Database
Organism: Sus scrofa

Effects on cell and tissue processes:
- [3-acetyldeoxynivalenol results in decreased establishment of endothelial intestinal barrier] which results in increased transport of the compound, in Intestines, Epithelial Cells, Cell Line (PMID 37659622)
- [deoxynivalenol results in decreased tight junction organization] which results in increased transport of the compound, in Jejunum, Epithelial Cells, Cell Line (PMID 36596350)
- Rosiglitazone inhibits the reaction [[deoxynivalenol results in decreased tight junction organization] which results in increased transport of the compound], in Jejunum, Epithelial Cells, Cell Line (PMID 36596350)
- T 0070907 inhibits the reaction [Rosiglitazone inhibits the reaction [[deoxynivalenol results in decreased tight junction organization] which results in increased transport of the compound]], in Jejunum, Epithelial Cells, Cell Line (PMID 36596350)
- T 0070907 inhibits the reaction [Troglitazone inhibits the reaction [[deoxynivalenol results in decreased tight junction organization] which results in increased transport of the compound]], in Jejunum, Epithelial Cells, Cell Line (PMID 36596350)
- Troglitazone inhibits the reaction [[deoxynivalenol results in decreased tight junction organization] which results in increased transport of the compound], in Jejunum, Epithelial Cells, Cell Line (PMID 36596350)
- 3-(2,4-dichloro-5-methoxyphenyl)-2-sulfanyl-4(3H)-quinazolinone inhibits the reaction [[Diquat results in increased transepithelial transport] which results in increased transport of the compound], in Intestines, Cell Line (PMID 38567716)
- [Diquat results in increased transepithelial transport] which results in increased transport of the compound, in Intestines, Cell Line (PMID 38567716)
- [fumonisin B1 results in increased transport] which results in increased transport of the compound, in Intestines, Epithelial Cells, Cell Line (PMID 31557363)

Compound: fluorescein isothiocyanate dextran (MeSH C015219)
